Organism: Xylella fastidiosa (strain M23)

Sub-pathway: protein N(6)-(lipoyl)lysine from octanoyl-[acyl-carrier-protein]
Step 2 of 2: Lipoyl synthase, gene lipA (XfasM23_0554), UniProt B2I923, EC 2.8.1.8
  [[Fe-S] cluster scaffold protein carrying a second [4Fe-4S](2+) cluster] + N(6)-octanoyl-L-lysyl-[protein] + 2 oxidized [2Fe-2S]-[ferredoxin] + 2 S-adenosyl-L-methionine + 4 H(+) = [[Fe-S] cluster scaffold protein] + N(6)-[(R)-dihydrolipoyl]-L-lysyl-[protein] + 4 Fe(3+) + 2 hydrogen sulfide + 2 5'-deoxyadenosine + 2 L-methionine + 2 reduced [2Fe-2S]-[ferredoxin] [RHEA:16585]
  Cofactors: [4Fe-4S] cluster
  Location: Cytoplasm
  Evidence for the pathway: by sequence model

Pathway: protein lipoylation via endogenous pathway (protein modification) in Xylella fastidiosa (strain M23).
